Reaction: [(1->3)-beta-D-glucosyl](n) + UDP-alpha-D-glucose = [(1->3)-beta-D-glucosyl](n+1) + UDP
Not balanced or not checked.
Compounds:
- [(1->3)-beta-D-glucosyl](n) (MNXM1088790; rheaP:11146)
- UDP-alpha-D-glucose (MNXM1364019; chebi:58885), C15H22N2O17P2, charge -2, SMILES O=C1C=CN([C@@H]2O[C@H](COP(=O)([O-])OP(=O)([O-])O[C@H]3O[C@H](CO)[C@@H](O)[C@H](O)[C@H]3O)[C@@H](O)[C@H]2O)C(=O)N1
- [(1->3)-beta-D-glucosyl](n+1) (MNXM1088890; rheaP:14303)
- UDP (MNXM1102128; chebi:58223), C9H11N2O12P2, charge -3, SMILES O=C1C=CN([C@@H]2O[C@H](COP(=O)([O-])OP(=O)([O-])[O-])[C@@H](O)[C@H]2O)C(=O)N1

The same reaction in each source database:
- Rhea: [(1->3)-beta-D-glucosyl](n) + UDP-alpha-D-glucose = [(1->3)-beta-D-glucosyl](n+1) + UDP + H(+)

Names: 1,3-beta-glucan synthase
EC numbers: 2.4.1.34 (1,3-beta-glucan synthase)
Source identifiers: Rhea 21476
MetaNetX MNXR166149
